Hsd17b11, hydroxysteroid (17-beta) dehydrogenase 11 (Mus musculus)
============================================================

Lipid-related gene in the LIPID MAPS Proteome Database (LMP004109). Gene ID 114664. UniProt Q9EQ06.

Synonyms: Dhrs8; Pan1b; SDR2; retSDR2
Alternate names: estradiol 17-beta-dehydrogenase 11; 17bHSD11; 17betaHSD11; 17betaHSDXI; 17beta-HSD11; 17-beta-HSD 11; 17-beta-HSD XI; 17-beta-hydroxysteroid dehydrogenase 11; 17-beta-hydroxysteroid dehydrogenase XI; dehydrogenase/reductase SDR family member 8; dehydrogenase/reductase (SDR family) member 8; retinal short-chain dehydrogenase/reductase 2; retinal short-chain dehydrogenase/reductase SDR2
Map Location: 5 5 E4
EC Number: 1.1.1.62
Catalytic Activity: 17-beta-estradiol + NAD(P)(+) = estrone + NAD(P)H. {ECO:0000269 PubMed:11165019}.
Function: Can convert androstan-3-alpha,17-beta-diol (3-alpha- diol) to androsterone in vitro, suggesting that it may participate in androgen metabolism during steroidogenesis. May act by metabolizing compounds that stimulate steroid synthesis and/or by generating metabolites that inhibit it. Has no activity toward DHEA (dehydroepiandrosterone), or A-dione (4-androste-3,17-dione), and only a slight activity toward testosterone to A-dione.
Similarity: Belongs to the short-chain dehydrogenases/reductases (SDR) family. 17-beta-HSD 3 subfamily. {ECO:0000305}.
Subcellular Location: Secreted {ECO:0000305}. Cytoplasm. Note=According to PubMed:12697717 it is cytoplasmic. However, the relevance of such result remains unclear.
BioCyc pathways: biosynthesis of estrogens
GO function: estradiol 17-beta-dehydrogenase activity (IEA)
GO process: androgen catabolic process (IEA); steroid biosynthetic process (IEA)
GO component: cytoplasm (IEA); extracellular region (IEA); lipid particle (IEA)
Domains: Glucose/ribitol dehydrogenase; NAD(P)-binding domain; Short-chain dehydrogenase/reductase SDR